HKDC1 (Homo sapiens): relations recorded in HumanCyc
The pairs below are inferred automatically from reactions and complexes. Any citations are for those, not for the pair itself.

HKDC1 catalyses a step that follows the step catalysed by AGL [PMID 1871135, 2961257, 7150652, 8325892, 8786021, 9493266 and 5 more]; GAA [PMID 5466143]; GANC [PMID 7018580, 12370436]; GBA1 [PMID 15982918]; GBA2 [PMID 1871135, 7150652, 8325892, 8786021, 9493266, 11489889 and 5 more]; GBA3 [PMID 1871135, 7150652, 8325892, 8786021, 9493266, 11389701 and 7 more]; GLA; GLB1; GLB1L3; LCT [PMID 6786877, 12594539]; SI [PMID 807575].
HKDC1 catalyses a step that precedes the step catalysed by G6PD [PMID 1871135, 4382012, 5666113, 7150652, 8119488, 8325892 and 9 more]; ISYNA1 [PMID 12941308, 15024000]; MPI; PMM1; PMM2.
HKDC1 controls consumption of D-hexose.
HKDC1 controls production of D-hexopyranose 6-phosphate(2-).